Text mining of the figure suggests these Homo sapiens genes: TNF, SOS1, GRB2, RHOA, MMP1, CDH2, CDH1, BANCR

Caption: A schematic diagram of oncogenic role of lncRNA BANCR in modulating the expression of MMP2 and MMP1 via ERK/MAPK cascade in endometrial cancer. LncRNA BANCR could up-regulate in type 1 endometrial cancer tissues, and play an effective role in the progression of this type of tumor. This lncRNA via activating ERK/MAPK signaling pathway could promote the expression levels of MMP2 and MMP1, and thereby suppressing cell proliferation, migration, and invasion of EC cells (). Green arrows indicate the up-regulation of target genes modulated via lncRNA BANCR.
Paper: Role of lncRNA BANCR in Human Cancers: An Updated Review. Bashdar Mahmud Hussen, et al. Front Cell Dev Biol. 2021;9:689992. PMC8367322, F4
Pathway figure: LncRNA BANCR in Human Cancers: An Updated Review
